One subsystem of iJN678, a genome-scale metabolic model of Synechocystis sp. PCC 6803: 8 reactions and 8 genes.

1. L-aspartate oxidase, EC 1.4.3.16
   L-Aspartate + O2 => Hydrogen peroxide + H+ + Iminoaspartate  (cytosol)
   Genes: nadB

2. Quinolinate synthase, EC 2.5.1.72
   Dihydroxyacetone phosphate + Iminoaspartate => 2 H2O + Phosphate + Quinolinate  (cytosol)
   Genes: nadA

3. Nicotinate-nucleotide diphosphorylase (carboxylating), EC 2.4.2.19
   2 H+ + 5-Phospho-alpha-D-ribose 1-diphosphate + Quinolinate => CO2 + Nicotinate D-ribonucleotide + Diphosphate  (cytosol)
   Genes: nadC

4. Nicotinate-nucleotide adenylyltransferase, EC 2.7.7.18, 2.7.7.1
   ATP + H+ + Nicotinate D-ribonucleotide <=> Deamino-NAD+ + Diphosphate  (cytosol)
   Genes: slr0787 or sll1916

5. NAD nucleosidase, EC 3.5.1.-, 3.2.2.5, 3.2.2.6
   H2O + Nicotinamide adenine dinucleotide => ADPribose + H+ + Nicotinamide  (cytosol)

6. NMN synthetase, EC 2.4.2.12
   H+ + Nicotinamide + 5-Phospho-alpha-D-ribose 1-diphosphate => NMN + Diphosphate  (cytosol)
   Genes: slr0788

7. Nicotinamide-nucleotide adenylyltransferase, EC 2.7.7.18, 2.7.7.1
   ATP + H+ + NMN => Nicotinamide adenine dinucleotide + Diphosphate  (cytosol)
   Genes: slr0787

8. NAD transhydrogenase, EC 1.6.1.3, 1.6.1.2, 1.6.1.1
   Nicotinamide adenine dinucleotide + Nicotinamide adenine dinucleotide phosphate - reduced => Nicotinamide adenine dinucleotide - reduced + Nicotinamide adenine dinucleotide phosphate  (cytosol)
   Genes: pntA and pntB

Subsystem: Nicotinate and nicotinamide metabolism